ethylmalonyl-CoA pathway in Streptomyces coelicolor A3(2)
Subsystem of Sco-GEM, a genome-scale metabolic model of Streptomyces coelicolor A3(2). It holds 1 reaction and 1 gene.
The model file names no subsystems; reactions are grouped by the subsystem or pathway that their identifiers have in BiGG, VMH, KEGG or MetaCyc, so a group may be only a fragment of its pathway.

reaction | equation | compartment | EC | gene rule | PMID
MSUCOADH: (2S)-methylsuccinyl-CoA dehydrogenase | ETF-Oxidized + H+ + (2S)-methylsuccinyl-CoA => 2-methylfumaryl-CoA + ETF-Reduced | cytoplasm | 1.3.8.12 | G_SCO6469 [SCO6469] | -